acetylpyruvate hydrolase
EC 3.7.1.6
Class: Hydrolases > Acting on carbon-carbon bonds > In ketonic substances
Systematic name: 2,4-dioxopentanoate acetylhydrolase

Reaction
  acetylpyruvate + H2O = acetate + pyruvate

Reactions in KEGG
  Acetylpyruvate + H2O <=> Acetate + Pyruvate (R00324)

Substrates
  acetylpyruvate; H2O

Products
  acetate; pyruvate

Comment
  Highly specific; does not act on pyruvate, oxaloacetate, maleylpyruvate, fumarylpyruvate or acetylacetone.

History
  EC 3.7.1.6 created 1984

References
  Davey JF and Ribbons DW. Metabolism of resorcinylic compounds by bacteria. Purification and properties of acetylpyruvate hydrolase from Pseudomonas putida 01. J Biol Chem 250:3826-30 (1975) PMID:236305
